Proposed model of ZC3H11A pro-viral role in human adenovirus type 5 (HAdV-5) infected cells
Role of CCCH-Type Zinc Finger Proteins in Human Adenovirus Infections. Zamaneh Hajikhezri, et al. Viruses. 2020 Nov;12(11):1322. PMC7698620, Figure 2

Proposed model of ZC3H11A pro-viral role in human adenovirus type 5 (HAdV-5) infected cells. Increased accumulation of the ZC3H11A protein promotes selective virus late mRNA (e.g., fiber mRNA) nuclear export during late phase of HAdV-5 infection (Wild-type). Lack of the ZC3H11A protein (ZC3H11AKO) reduces HAdV-5 late mRNA nuclear export, virus late protein synthesis, and formation of infectious virus progeny. ZC3H11A interference with the NF-κB signaling pathway prevents expression of pro-inflammatory genes, a block that is relieved in ZC3H11AKO cells. Figure created with Biorender.com.

Candidate Homo sapiens genes, from OCR of the figure and alias matching: ZC3H11A, NFKB1, NFKB2, REL, RELA, RELB
